ZDHHC20-ZDHHC9 Palmitoyltransferase activity of Sars-Cov-2 S protein (Human-Sars-Cov-2)
Organism: Homo sapiens, Severe acute respiratory syndrome coronavirus 2
Type: Gene Ontology causal activity model

Activities in causal order:
1. protein-cysteine S-palmitoyltransferase activity, enabled by ZDHHC20 [mutant phenotype: PMID 34599882]
   input: S [PMID 34599882]
   occurs in: endoplasmic reticulum membrane [PMID 34599882]
   part of: host-mediated activation of viral process [PMID 34599882]
   provides input for step 2 (ZDHHC9 protein-cysteine S-palmitoyltransferase activity) [mutant phenotype: PMID 33219126]
2. protein-cysteine S-palmitoyltransferase activity, enabled by ZDHHC9 [mutant phenotype: PMID 34599882]
   input: S [PMID 34599882]
   occurs in: endoplasmic reticulum-Golgi intermediate compartment membrane [PMID 34599882]
   part of: host-mediated activation of viral process [PMID 34599882]
   directly positively regulates (+) step 3 (S structural constituent of virion) [mutant phenotype: PMID 34599882]
3. structural constituent of virion, enabled by S [direct assay: PMID 34599882]
   occurs in: host extracellular region [PMID 34599882]
   part of: virion attachment to host cell [PMID 34599882]

Gene products: S, ZDHHC20, ZDHHC9